Organism: Homo sapiens

Regulation collected from pathway and interaction resources:
- Binding partners, no direction known: ATXN1 [HPRD, SPIKE; PMID 16713569, 17145710]

Intercellular roles and location: intracellular

Target: BEND2
Identifier: Q8NDZ0
Protein name: BEN domain-containing protein 2